PRMT5: innate immunity interactions
Curated in InnateDB. Organism: Homo sapiens.

HOXA9 interacts with PRMT5 (physical association). coimmunoprecipitation, endothelial cell, umbilical vein endothelial cell line, PMID 22269951; affinity chromatography technology, PMID 22269951
MYSM1 interacts with PRMT5 (physical association). pull down, epithelial cell, embryonic kidney cell line, PMID 17707232; affinity chromatography technology, PMID 17707232
PRMT5 interacts with Mcm3ap (physical association). tandem affinity purification, kidney cell line, PMID 19181385; anti tag coimmunoprecipitation, kidney cell line, PMID 19181385
PRMT5 interacts with PRR5 (physical association). anti tag coimmunoprecipitation, kidney cell line, PMID 17461779
PRMT5 interacts with SELE (physical association). chromatin immunoprecipitation assay, endothelial cell, umbilical vein endothelial cell line, PMID 22269951
PRMT5 interacts with SKI (physical association). tandem affinity purification, epithelial cell, cervical cancer cell line, PMID 19032343; anti tag coimmunoprecipitation, epithelial cell, cervical cancer cell line, PMID 19032343; affinity chromatography technology, PMID 19032343
PRMT5 interacts with SMAD7 (physical association; SMAD7 dna). chromatin immunoprecipitation assay, epithelial cell, cervical cancer cell line, PMID 19032343
PRMT5 physically interacts with TRAF4 (physical interaction). anti tag coimmunoprecipitation, epithelial cell, large cell lung cancer cell line, PMID 16969126